Reaction: NAD+ + Methyl-2,2-dimethyl-3-hydroxypropionate <-> NADH + H+ + Methyl-2,2-dimethyl-3-oxopropanoate (SABIO-RK)

Pseudomonas aeruginosa: L-serine 3-dehydrogenase (NAD+) (EC 1.1.1.387), PA0743 (Q9I5I6). Source: Biochemical and structural studies of uncharacterized protein PA0743 from Pseudomonas aeruginosa revealed NAD+-dependent L-serine dehydrogenase (PMID 22128181).
  NAD+ + Methyl-2,2-dimethyl-3-hydroxypropionate => H+ + Methyl-2,2-dimethyl-3-oxopropanoate + NADH; rate law Michaelis-Menten; recombinant; pH 11, 37 °C; concentration(NAD+) 0.005 M, kcat 11.6 ± 0.4 s^-1, kcat/Km(Methyl-2,2-dimethyl-3-hydroxypropionate) 700 M^-1 s^-1, Vmax 0.0003483 ± 1.167e-05 mol s^-1 g^-1, concentration(Methyl-2,2-dimethyl-3-hydroxypropionate) 2.5e-05 to 0.05 M, Km(Methyl-2,2-dimethyl-3-hydroxypropionate) 0.0174 ± 0.0012 M, concentration(unknown compound) 0.001 to 0.01 mg/ml